Relations of Homo sapiens CIMAP2 in Comparative Toxicogenomics Database, through Pathway Commons

CIMAP2 is affected by N-Nitrosopyrrolidine [PMID 32234424]; bisphenol A [PMID 31601247]; fonofos [PMID 22847954]; fulvestrant [PMID 31601247]; paracetamol [PMID 26690555, 33387578]; parathion [PMID 22847954]; terbufos [PMID 22847954]; valproic acid [PMID 29154799].